L-histidine biosynthesis in Gloeobacter violaceus (strain ATCC 29082 / PCC 7421)

Class: Amino-acid biosynthesis

Sub-pathway: L-histidine from 5-phospho-alpha-D-ribose 1-diphosphate
Step 1 of 9: ATP phosphoribosyltransferase, gene hisG (glr3383), UniProt Q7NFZ1, EC 2.4.2.17
  1-(5-phospho-beta-D-ribosyl)-ATP + diphosphate = 5-phospho-alpha-D-ribose 1-diphosphate + ATP [RHEA:18473]
  Location: Cytoplasm
  Evidence for the pathway: by sequence model
Step 1 of 9: ATP phosphoribosyltransferase regulatory subunit, gene hisZ (glr2390), UniProt Q7NHZ4
  Location: Cytoplasm
  Function: Required for the first step of histidine biosynthesis. May allow the feedback regulation of ATP phosphoribosyltransferase activity by histidine.
  Evidence for the pathway: by sequence model
Step 2 of 9: Histidine biosynthesis bifunctional protein HisIE, gene hisI (glr1211), UniProt Q7NLB5, EC 3.5.4.19, 3.6.1.31
  1-(5-phospho-beta-D-ribosyl)-ATP + H2O = 1-(5-phospho-beta-D-ribosyl)-5'-AMP + diphosphate + H(+) [RHEA:22828]
  1-(5-phospho-beta-D-ribosyl)-5'-AMP + H2O = 1-(5-phospho-beta-D-ribosyl)-5-[(5-phospho-beta-D-ribosylamino)methylideneamino]imidazole-4-carboxamide [RHEA:20049]
  Location: Cytoplasm
  Evidence for the pathway: by sequence model
Step 3 of 9: Histidine biosynthesis bifunctional protein HisIE, gene hisI (glr1211), UniProt Q7NLB5, EC 3.5.4.19, 3.6.1.31
  1-(5-phospho-beta-D-ribosyl)-ATP + H2O = 1-(5-phospho-beta-D-ribosyl)-5'-AMP + diphosphate + H(+) [RHEA:22828]
  1-(5-phospho-beta-D-ribosyl)-5'-AMP + H2O = 1-(5-phospho-beta-D-ribosyl)-5-[(5-phospho-beta-D-ribosylamino)methylideneamino]imidazole-4-carboxamide [RHEA:20049]
  Location: Cytoplasm
  Evidence for the pathway: by sequence model
Step 4 of 9: 1-(5-phosphoribosyl)-5-[(5-phosphoribosylamino)methylideneamino] imidazole-4-carboxamide isomerase, gene hisA (glr0706), UniProt Q7NMQ9, EC 5.3.1.16
  1-(5-phospho-beta-D-ribosyl)-5-[(5-phospho-beta-D-ribosylamino)methylideneamino]imidazole-4-carboxamide = 5-[(5-phospho-1-deoxy-D-ribulos-1-ylimino)methylamino]-1-(5-phospho-beta-D-ribosyl)imidazole-4-carboxamide [RHEA:15469]
  Location: Cytoplasm
  Evidence for the pathway: by sequence model
Step 5 of 9: Imidazole glycerol phosphate synthase subunit HisF, gene hisF (gll4314), UniProt Q7NDC1, EC 4.3.2.10
  5-[(5-phospho-1-deoxy-D-ribulos-1-ylimino)methylamino]-1-(5-phospho-beta-D-ribosyl)imidazole-4-carboxamide + L-glutamine = D-erythro-1-(imidazol-4-yl)glycerol 3-phosphate + 5-amino-1-(5-phospho-beta-D-ribosyl)imidazole-4-carboxamide + L-glutamate + H(+) [RHEA:24793]
  Location: Cytoplasm
  Function: IGPS catalyzes the conversion of PRFAR and glutamine to IGP, AICAR and glutamate. The HisF subunit catalyzes the cyclization activity that produces IGP and AICAR from PRFAR using the ammonia provided by the HisH subunit.
  Evidence for the pathway: by sequence model
Step 5 of 9: Imidazole glycerol phosphate synthase subunit HisH, gene hisH (glr0407), UniProt Q7NNK4, EC 4.3.2.10, 3.5.1.2
  5-[(5-phospho-1-deoxy-D-ribulos-1-ylimino)methylamino]-1-(5-phospho-beta-D-ribosyl)imidazole-4-carboxamide + L-glutamine = D-erythro-1-(imidazol-4-yl)glycerol 3-phosphate + 5-amino-1-(5-phospho-beta-D-ribosyl)imidazole-4-carboxamide + L-glutamate + H(+) [RHEA:24793]
  L-glutamine + H2O = L-glutamate + NH4(+) [RHEA:15889]
  Location: Cytoplasm
  Function: IGPS catalyzes the conversion of PRFAR and glutamine to IGP, AICAR and glutamate. The HisH subunit catalyzes the hydrolysis of glutamine to glutamate and ammonia as part of the synthesis of IGP and AICAR. The resulting ammonia molecule is channeled to the active site of HisF.
  Evidence for the pathway: by sequence model
Step 6 of 9: Imidazoleglycerol-phosphate dehydratase, gene hisB (gll0769), UniProt Q7NMJ6, EC 4.2.1.19
  D-erythro-1-(imidazol-4-yl)glycerol 3-phosphate = 3-(imidazol-4-yl)-2-oxopropyl phosphate + H2O [RHEA:11040]
  Location: Cytoplasm
  Evidence for the pathway: by sequence model
Step 7 of 9: Histidinol-phosphate aminotransferase, gene hisC (gll1323), UniProt Q7NL03, EC 2.6.1.9
  L-histidinol phosphate + 2-oxoglutarate = 3-(imidazol-4-yl)-2-oxopropyl phosphate + L-glutamate [RHEA:23744]
  Cofactors: pyridoxal 5'-phosphate
  Evidence for the pathway: by sequence model
Step 9 of 9: Histidinol dehydrogenase, gene hisD (gll1324), UniProt Q7NL02, EC 1.1.1.23
  L-histidinol + 2 NAD(+) + H2O = L-histidine + 2 NADH + 3 H(+) [RHEA:20641]
  Cofactors: Zn(2+)
  Function: Catalyzes the sequential NAD-dependent oxidations of L-histidinol to L-histidinaldehyde and then to L-histidine.
  Evidence for the pathway: by sequence model
